TCA cycle IV (2-oxoglutarate decarboxylase) in Acinetobacter baylyi ADP1
Subsystem of OptFlux repository model iAbaylyiV4, a genome-scale metabolic model of Acinetobacter baylyi ADP1. It holds 1 reaction and 1 gene.
The model file names no subsystems; reactions are grouped by the subsystem or pathway that their identifiers have in BiGG, VMH, KEGG or MetaCyc, so a group may be only a fragment of its pathway.

reaction | equation | compartment | EC | gene rule | PMID
ISOCIT-CLEAV-RXN: isocitrate lyase | isocitrate -> glyoxylate + succinate | cytosol | - | ACIAD_RS04985 [ACIAD1084] | -